EC 1.14.19.69: biflaviolin synthase (BRENDA)
Reaction: 2 flaviolin + 2 reduced ferredoxin [iron-sulfur] cluster + 2 H+ + = + 2 oxidized ferredoxin [iron-sulfur] cluster + 2 H2O
Synonyms: CYP 158A2, CYP158A1, CYP158A2, cytochrome P450 158A2, EC 1.14.21.7
MetaCyc pathways: flaviolin dimer and mompain biosynthesis

Zhao, B.; Waterman, M.R.; Isin, E.M.; Sundaramoorthy, M.; Podust, L.M. Ligand-assisted inhibition in cytochrome P450 158A2 from Streptomyces coelicolor A3(2) (2006), Biochemistry, 45, 7493-7500.
Organisms: Streptomyces coelicolor, Streptomyces coelicolor A3(2)
Protein: isoform CYP158A2 [Streptomyces coelicolor, Streptomyces coelicolor A3(2)]
Inhibitors (-): 4-phenylimidazole (crystallization data. Presence of malonic acid affects binding behaviour and increases inhibitory potency up to 2fold) [Streptomyces coelicolor]
Crystal structure: in complex with inhibitor 4-phenylimidazole, crystallization in presence of malonic acid. Diffraction to 1.5 A resolution. Presence of malonic acid affects binding behaviour and increases inhibitory potency up to 2fold. Two molecules of malonate are found above the single inhibitor molecule in the active site, linked between the BC loop and beta 1-4/beta6-1 strands via hydrogen bond interactions to stabilize the conformational changes of the BC loop and beta strands that take place upon inhibitor binding. 4-Phenylimidazole can launch an extensive hydrogen-bonding network in the region of the F/G helices which may stabilize the conformational changes [Streptomyces coelicolor]

Zhao, B.; Lamb, D.C.; Lei, L.; Kelly, S.L.; Yuan, H.; Hachey, D.L.; Waterman, M.R. Different binding modes of two flaviolin substrate molecules in cytochrome P450 158A1 (CYP158A1) compared to CYP158A2 (2007), Biochemistry, 46, 8725-8733.
Organisms: Streptomyces coelicolor
Protein: comparison of isoforms CYP158A1 and CYP158A2
Substrates and products: 4 flaviolin + 4 reduced ferredoxin [iron-sulfur] cluster + 4 H+ + O2 -> 3,3'-biflaviolin + 3,8'-biflaviolin + 4 oxidized ferredoxin [iron-sulfur] cluster + 4 H2O (product: with isoform CYP158A1, product 3,8'-biflaviolin is about 40% of total product. Isoform CYP158A1 generates a further biflaviolin isomer and some triflaviolin)
Crystal structure: free isoform CYP158A1, in complex with imidazole and in complex with flaviolin. Comparison of structures with isoform CYP158A2. In isoform CYP158A1, only one flaviolin molecule is present close to the heme iron, and the second flaviolin molecule binds at the entrance of the putative substrate access channel on the protein distal surface 9 A away

Zhao, B.; Guengerich, F.P.; Bellamine, A.; Lamb, D.C.; Izumikawa, M.; Lei, L.; Podust, L.M.; Sundaramoorthy, M.; Kalaitzis, J.A.; Reddy, L.M.; Kelly, S.L.; Moore, B.S.; Stec, D.; Voehler, M.; Falck, J.R.; Shimada, T.; Waterman, M.R. Binding of two flaviolin substrate molecules, oxidative coupling, and crystal structure of Streptomyces coelicolor A3(2) cytochrome P450 158A2 (2005), J. Biol. Chem., 280, 11599-11607.
Organisms: Streptomyces coelicolor, Streptomyces coelicolor A3(2)
Protein: isoform CYP158A2 [Streptomyces coelicolor, Streptomyces coelicolor A3(2)]
Substrates and products: 4 flaviolin + 4 reduced ferredoxin [iron-sulfur] cluster + 4 H+ + O2 -> 3,3'-biflaviolin + 3,8'-biflaviolin + 4 oxidized ferredoxin [iron-sulfur] cluster + 4 H2O (product: plus some further biflaviolin isomer and some triflaviolin) [Streptomyces coelicolor, Streptomyces coelicolor A3(2)]
Cofactors: cytochrome P450 [Streptomyces coelicolor]; heme [Streptomyces coelicolor]
kcat: 0.017 s-1 for flaviolin (pH 7.5, 37°C) [Streptomyces coelicolor]
Crystal structure: free enzyme and in complex with flaviolin, diffration to 1.75 and 1.62 A resolution, respectively.Upon ligand binding, a major conformational change takes place that closes the entry into the active site, partly due to repositioning of the F and G helices. Presence of two molecules of flaviolin in the closed active site that form a quasi-planar three-molecule stack including the heme [Streptomyces coelicolor]
Purification: recombinant protein [Streptomyces coelicolor]

Zhao, B.; Guengerich, F.P.; Voehler, M.; Waterman, M.R. Role of active site water molecules and substrate hydroxyl groups in oxygen activation by cytochrome P450 158A2: a new mechanism of proton transfer (2005), J. Biol. Chem., 280, 42188-42197.
Organisms: Streptomyces coelicolor
Protein: isoform CYP158A2
Substrates and products: 2-hydroxy-1,4-naphthoquinone + reduced ferredoxin [iron-sulfur] cluster + H+ + O2 -> ? + oxidized ferredoxin [iron-sulfur] cluster + H2O (product: about 70fold lower activity than with flaviolin); 4 flaviolin + 4 reduced ferredoxin [iron-sulfur] cluster + 4 H+ + O2 -> 3,3'-biflaviolin + 3,8'-biflaviolin + 4 oxidized ferredoxin [iron-sulfur] cluster + 4 H2O
Crystal structure: complex of ferric CYP158A2 with substrate analogue 2-hydroxy-1,4-naphthoquinone, 2.15 A resolution, and the flaviolin ferrous dioxygen-bound CYP158A2 complex, to 1.8 A resolution. In the ferrous dioxygen-bound flaviolin complex, the three water molecules in the ferric flaviolin complex still occupy the same positions and form hydrogen bonds to the distal dioxygen atom. A continuous hydrogen-bonded water network connecting the active site to the protein surface is proposed to participate in the proton-delivery cascade, leading to dioxygen bond scission

Zhao, B.; Bellamine, A.; Lei, L.; Waterman, M. The role of Ile87 of CYP158A2 in oxidative coupling reaction (2012), Arch. Biochem. Biophys., 518, 127-132.
Organisms: Streptomyces coelicolor, Streptomyces coelicolor A3(2)
Protein: cyp158a2 (Q9FCA6), cyp158a1 (Q9KZF5) [Streptomyces coelicolor, Streptomyces coelicolor A3(2)]
Natural substrates and products: 4 flaviolin + 4 reduced ferredoxin [iron-sulfur] cluster + 4 H+ + O2 -> 3,3'-biflaviolin + 3,8'-biflaviolin + 4 oxidized ferredoxin [iron-sulfur] cluster + 4 H2O (CYP158A2 produces three isomers of biflaviolin and one triflaviolin) [Streptomyces coelicolor, Streptomyces coelicolor A3(2)]; 4 flaviolin + 4 reduced ferredoxin [iron-sulfur] cluster + 4 H+ + O2 -> 3,3'-biflaviolin + 3,8'-biflaviolin + 4 oxidized ferredoxin [iron-sulfur] cluster + 4 H2O (isoform CYP158A1 can only produce 3,3'-biflaviolin and 3,8'-biflaviolin with quite different molar ratios compared with the products from CYP158A2) [Streptomyces coelicolor, Streptomyces coelicolor A3(2)]
KM: 0.0073 mM for flaviolin (wild type isoform CYP158A2, at pH 8.2 and 37°C) [Streptomyces coelicolor]; 0.0105 mM for flaviolin (wild type isoform CYP158A1, at pH 8.2 and 37°C) [Streptomyces coelicolor]; 0.0169 mM for flaviolin (mutant K90I of isoform CYP158A1, at pH 8.2 and 37°C) [Streptomyces coelicolor]; 0.0432 mM for flaviolin (mutant I87K of isoform CYP158A2, at pH 8.2 and 37°C) [Streptomyces coelicolor]
Variants: I87K (mutant of isoform CYP158A2, the mutation significantly changes the ratios of the dimerization products converting CYP158A2 into a CYP158A1-like monooxygenase) [Streptomyces coelicolor]; K90I (mutant of isoform CYP158A1, the catalytic activity of the mutant does not change at all compared with the wild type enzyme) [Streptomyces coelicolor]
Crystal structure: I87K mutant of isoform CYP158A2, hanging drop vapor diffusion method, using 0.1 M bis-Tris (pH 6.5), 1.2 M ammonium dihydrogen phosphate [Streptomyces coelicolor]
Cloning: expressed in Escherichia coli BL21 (DE3) pLysS cells [Streptomyces coelicolor]
Purification: Ni2+ affinity chromatography and S-Sepharose/Q-Sepharose column chromatography [Streptomyces coelicolor]
Names used: CYP158A1 (isoform) [Streptomyces coelicolor]; CYP158A2 (isoform) [Streptomyces coelicolor]

Okazawa, A.; Yamanishi, K.; Katsuyama, N.; Kitazawa, S.; Ogawa, T.; Ohta, D. Identification of novel cytochrome P450 monooxygenases from actinomycetes capable of intermolecular oxidative C-C coupling reactions (2020), J. Biosci. Bioeng., 129, 23-30 .
Organisms: Streptomyces violaceusniger, Streptomyces violaceusniger Tu 4113
Protein: Strvi_5201 (G2P5C2) [Streptomyces violaceusniger, Streptomyces violaceusniger Tu 4113]
Substrates and products: 1,6-dihydroxynaphthalene + [reduced NADPH-hemoprotein reductase] + H+ + O2 -> ? + [oxidized NADPH-hemoprotein reductase] [Streptomyces violaceusniger, Streptomyces violaceusniger Tu 4113]; 1-naphtyl acetate + [reduced NADPH-hemoprotein reductase] + H+ + O2 -> ? + [oxidized NADPH-hemoprotein reductase] [Streptomyces violaceusniger, Streptomyces violaceusniger Tu 4113]; 2,3-dihydroxynaphthalene + [reduced NADPH-hemoprotein reductase] + H+ + O2 -> ? + [oxidized NADPH-hemoprotein reductase] [Streptomyces violaceusniger, Streptomyces violaceusniger Tu 4113]; 2,6-dimethoxyphenol + [reduced NADPH-hemoprotein reductase] + H+ + O2 -> ? + [oxidized NADPH-hemoprotein reductase] [Streptomyces violaceusniger, Streptomyces violaceusniger Tu 4113]; 2-naphtyl acetate + [reduced NADPH-hemoprotein reductase] + H+ + O2 -> ? + [oxidized NADPH-hemoprotein reductase] [Streptomyces violaceusniger, Streptomyces violaceusniger Tu 4113]; 3,5-dihydroxynaphthalene-2-carboxylic acid + [reduced NADPH-hemoprotein reductase] + H+ + O2 -> ? + [oxidized NADPH-hemoprotein reductase] [Streptomyces violaceusniger]
Cloning: expression in sf21 cell [Streptomyces violaceusniger]
Application: synthesis (enzyme can be used as biocatalyst for oxidative C-C coupling reactions and to facilitate the synthesis of diverse coupling products) [Streptomyces violaceusniger]